# HypR - Oceanospirillales/Alteromonadales

Organism: Oceanospirillales/Alteromonadales
Source: RegPrecise 3
Regulator type: Transcription factor
Regulation mode: activator (repressor)
Genomes: Chromohalobacter salexigens DSM 3043 (4 genes); Hahella chejuensis KCTC 2396 (5 genes)
Most common sites: ATTGTATAAAAT, ATTTTATACAAT, GTTGTATACAGT, ATTGTATACAAT

Regulated gene orthologs, most conserved first:
- hypE (Proline racemase /4-hydroxyproline epimerase (EC 5.1.1.8)): 2 of 2 genomes (Csal_2705, HCH_03167)
- hypO (D-amino acid dehydrogenase (EC 1.4.99.1) family protein in hydroxy-L-proline catabolic cluster): 2 of 2 genomes (Csal_2708, HCH_03166)
- hypR (Predicted regulator for proline and hydrohyproline utilization, GntR family): 2 of 2 genomes (Csal_2707, HCH_03168)
- hypD (1-pyrroline-4-hydroxy-2-carboxylate deaminase (EC 3.5.4.22) # predicted): 1 of 2 genomes (Csal_2706)
- hypD-related, COG329 (DapA) (1-pyrroline-4-hydroxy-2-carboxylate deaminase (EC 3.5.4.22)): 1 of 2 genomes (HCH_03163)
- hypH-related, COG1012 (PutA) (Aldehyde dehydrogenase (EC 1.2.1.3), possibly ketoglutarate semialdehyde dehydrogenase): 1 of 2 genomes (HCH_03162)

Biological process: Proline and 4-hydrohyproline utilization
Effector: Proline; 4-hydroxyproline
Regulator family: GntR/Others
